MNXR202542: reaction in the MetaNetX namespace

Reaction: NADH + 4-hydroxybutan-2-one + H(+) + NH4(+) = 3-aminobutan-1-ol + NAD(+) + H2O
Mass and charge balanced.
Compounds:
- NADH (MNXM10; chebi:57945), C21H27N7O14P2, charge -2, SMILES NC(=O)C1=CN([C@@H]2O[C@H](COP(=O)([O-])OP(=O)([O-])OC[C@H]3O[C@@H](N4C=NC5=C4N=CN=C5N)[C@H](O)[C@@H]3O)[C@@H](O)[C@H]2O)C=CC1
- 4-hydroxybutan-2-one (MNXM151191; chebi:41268), C4H8O2, charge 0, SMILES CC(=O)CCO
- H(+) (MNXM1; mnx:PROTON), H, charge 1, SMILES [H+]
- NH4(+) (MNXM729302; chebi:28938), H4N, charge 1, SMILES [H][N+]([H])([H])[H]
- 3-aminobutan-1-ol (MNXM1379547; chebi:195441), C4H12NO, charge 1, SMILES CC([NH3+])CCO
- NAD(+) (MNXM8; chebi:57540), C21H26N7O14P2, charge -1, SMILES NC(=O)C1=CC=C[N+]([C@@H]2O[C@H](COP(=O)([O-])OP(=O)([O-])OC[C@H]3O[C@@H](N4C=NC5=C4N=CN=C5N)[C@H](O)[C@@H]3O)[C@@H](O)[C@H]2O)=C1
- H2O (WATER; mnx:WATER), H2O, charge 0, SMILES [H]O[H]

The same reaction in each source database:
- Rhea 76883: 3-aminobutan-1-ol + NAD(+) + H2O = 4-hydroxybutan-2-one + NH4(+) + NADH + H(+)
